N(7)-methylguanine-tRNA biosynthesis in Ureaplasma parvum serovar 3 (strain ATCC 700970)

Class: tRNA modification

Member: tRNA (guanine-N(7)-)-methyltransferase, gene trmB (UU269), UniProt Q9PQM2, EC 2.1.1.33
  guanosine(46) in tRNA + S-adenosyl-L-methionine = N(7)-methylguanosine(46) in tRNA + S-adenosyl-L-homocysteine [RHEA:42708]
  Evidence for the pathway: by sequence model
